Curated chemical-gene interactions, Comparative Toxicogenomics Database
Organism: Homo sapiens

Interactions in context:
- Acetylcholine inhibits the reaction [ACHE protein results in increased hydrolysis of the compound] (PMID 31247192)
- ACHE protein results in increased hydrolysis of the compound (PMID 20493829, 22407886, 22922115)
- ACHE protein results in increased hydrolysis of the compound analog (PMID 23047027)
- ACHE protein results in increased metabolism of the compound (PMID 23123248)
- Cholinesterase Inhibitors inhibits the reaction [ACHE protein results in increased hydrolysis of the compound] (PMID 22922115)
- [thioflavin T binds to ACHE protein] inhibits the reaction [ACHE protein results in increased hydrolysis of the compound] (PMID 20493829)
- the compound inhibits the reaction [BCHE protein results in increased hydrolysis of phenyl valerate] (PMID 30877329)
- BCHE protein results in increased hydrolysis of the compound (PMID 30877329)
- the compound inhibits the reaction [epibatidine binds to [CHRNA4 protein binds to CHRNB2 protein]] (PMID 14645658)

Compound: Acetylthiocholine (MeSH D000122)
